CPX-3188 (SGD:S000217826)
Organism: Saccharomyces cerevisiae S288C
Type: Gene Ontology causal activity model

Annotated activities:
- CPX-3188 acts in establishment or maintenance of actin cytoskeleton polarity [mutant phenotype: PMID 16166638]
- CPX-3188 acts in establishment of cell polarity [mutant phenotype: PMID 16166638]
- CPX-3188 acts in vesicle-mediated transport [mutant phenotype: PMID 16166638]